# Polycomb repressive complex 2.1, EZH2-RBBP4-PCL1-PALI1 variant
Organism: Homo sapiens
Complex Portal accession: CPX-2204
Also called: ESC/E(Z) complex; PRC2.1 complex

Histone-lysine N-methyltransferase which trimethylates Lys-10 (H3K9me3) and Lys-28 on histone H3 (H3K27me3) leading to transcriptional silencing of genes critical for development and stem cell differentiation. Also mediates mono and dimethylation of H3K27. PRC2 is preferably targeted to CpG islands in cells. EZH2, rather than EZH1, appears to be the main PRC2 methyltransferase and is responsible for the deposition of most H3K27me3 marks

Properties: The core of PRC2 is organized into an upper catalytic lobe comprised of EZH1/2, EED, and the C-terminus of SUZ12, and a lower regulatory lobe containing RBBP4/7 and the N-terminus of SUZ12.

Gene Ontology: negative regulation of transcription by RNA polymerase II (GO:0000122); nucleus (GO:0005634); heterochromatin formation (GO:0031507); ESC/E(Z) complex (GO:0035098); histone methyltransferase activity (H3-K27 specific) (GO:0046976)

Components:
1. PHF1 (PHD finger protein 1, UniProt O43189)
2. EED (Polycomb protein EED, UniProt O75530), 1 copy
3. RBBP4 (Histone-binding protein RBBP4, UniProt Q09028)
4. SUZ12 (Polycomb protein SUZ12, UniProt Q15022)
5. EZH2 (Histone-lysine N-methyltransferase EZH2, UniProt Q15910), 1 copy
6. LCOR (Ligand-dependent corepressor, UniProt Q96JN0)

EC: 2.1.1.356
Rhea reactions: RHEA:60292
Reactome: R-HSA-5084089
PDB structures: 5H25, 7QJU, 5WG6, 6LO2, 6U4Y, 5H14, 5H24, 5H15, 5GSA, 5H17, 5H19
Evidence: biological system reconstruction evidence based on inference from background scientific knowledge used in manual assertion (ECO:0005547)
References: PMID 33514705, PMID 35800061